BioModels MODEL2402290001: Gulhane2022 - Sphingolipid metabolism and PI3K-AKT axis in NSCLC (part 1 of 2)

Publication: PMID 35977046

In this model, we demonstrated that the increased expression of sphingolipids enzyme affects PI3K-AKT signaling axis and its downstream signaling mediators resulting in cancer progression

Compartments: PLASMA MEMBRANE (size 1); CYTOSOL (size 1); EXTERNAL Env. (size 1); NUCLEUS (size 1); ENDOPLASMIC RETICULUM (size 1); GOLGI COMPLEX (size 1)

Species
- EGFR: symbol mwb674d6a7_2dc4_4ddd_b835_71789f917c03; in PLASMA MEMBRANE; initial 1000; fixed
- EGF: symbol mwf1495f24_0e21_4cbe_8848_7d8ee4901193; in PLASMA MEMBRANE; initial 1000; fixed
- VEGFR: symbol mwf70e47d9_f3fe_4c0b_9a28_b02c6e86b794; in PLASMA MEMBRANE; initial 1000; fixed
- VEGF: symbol mwc5cfdcab_9a61_4241_92ce_9ee0be978729; in PLASMA MEMBRANE; initial 1000; fixed
- S1Ps: symbol mw06aad7af_4080_4334_af7d_c26858851f80; in PLASMA MEMBRANE; initial 75000; fixed
- S1P1-5: symbol mw3d36e762_15d8_455e_be19_baba4c3ee0d3; in PLASMA MEMBRANE; initial 75000; fixed
- ABCC1: symbol mw6a886316_0d22_48b3_accc_2c490abb29b7; in PLASMA MEMBRANE; initial 76000; fixed
- EGFRC: symbol mw06e9ca38_b53b_4063_9611_a6b0a42f4925; in CYTOSOL; initial 990; fixed
- Ras: symbol mw338974cb_3199_4092_a3fe_e32b9b3fc4d6; in CYTOSOL; initial 100000
- PI3K: symbol mw1906ffc7_edd7_4567_8b41_84201e788393; in CYTOSOL; initial 216000
- GRB2: symbol mwe5fc6bf1_e5b9_4f84_b107_5828de7af61b; in CYTOSOL; initial 986
- SOS: symbol mw25445311_570d_491b_835f_c395e5a4003a; in CYTOSOL; initial 986
- IRS: symbol mw36987a2d_4042_4802_add1_f8d289da6b4a; in CYTOSOL; initial 986
- PIP3: symbol mw0fe75bdd_2519_4f40_8dcc_953431bec0cb; in CYTOSOL; initial 693000
- PDK1: symbol mw96b0d8fb_1dc2_4c66_a6fd_468229bb9e39; in CYTOSOL; initial 305000
- PIP2: symbol mw5d642319_267a_460c_b778_adafe9fe1777; in CYTOSOL; initial 440000
- AKT: symbol mw4620e98d_462f_4431_8463_d0cb6947c3dc; in CYTOSOL; initial 930000
- mTORC2: symbol mwaa8f8f88_de65_4633_b36f_f5c520062be7; in CYTOSOL; initial 5000
- TSC Complex: symbol mw45e9de48_ec15_45af_b7bf_2df71be25696; in CYTOSOL; initial 0
- Rheb: symbol mwda380004_ea66_4b71_9e70_4981357b5e59; in CYTOSOL; initial 22000
- mTOR: symbol mw99b8ac88_cea6_4e4f_bbf1_e450e9f5e912; in CYTOSOL; initial 42000
- S6K1/2: symbol mw87239465_6aec_4877_960c_d255ea24f96b; in CYTOSOL; initial 84000
- S6: symbol mw8f938eb5_fbbc_4eb7_9e27_3a61a5e799da; in CYTOSOL; initial 82000
- eIF4B: symbol mwb480df0b_e171_483d_a2ff_40c09bf842b1; in CYTOSOL; initial 82000
- 4EBPs: symbol mw30b8f860_a050_44d1_9bdb_a10583cfc4b1; in CYTOSOL; initial 0
- eIF4E: symbol mw25ca8ae9_989c_47d3_b5e5_9b629e244252; in CYTOSOL; initial 20000
- Protein Synthesis: symbol mw1e2b194f_97be_4a9e_b9eb_e2f93cec89a5; in CYTOSOL; initial 312000
- MDM2: symbol mwb925db3a_2f26_4632_9aae_953bdc7ce008; in CYTOSOL; initial 48000
- JAK: symbol mwd310b061_647a_4f35_b08a_7f9ba9617e8b; in CYTOSOL; initial 986
- VEGFRC: symbol mw77c60211_838e_4047_ae05_88a9d59f9dd4; in CYTOSOL; initial 1000; fixed
- P21: symbol mwbecbfdf7_149a_4665_a09e_8c9297e5f3cf; in CYTOSOL; initial 0
- P27: symbol mwca183eb2_e3df_4e61_a700_9b38a35cc9ee; in CYTOSOL; initial 0
- Cyclin D1: symbol mwdfcd9528_33bd_4829_a1ab_fa5c58b49a50; in CYTOSOL; initial 149000; fixed
- CDK 4/6: symbol mwfa93fc65_72a3_40bb_ba0d_dd7e91af32a2; in CYTOSOL; initial 149000; fixed
- CDK-Cyclin: symbol mw285de78e_fd46_4916_9450_ab7fc3589c54; in CYTOSOL; initial 148000
- GSK 3: symbol mwc4657a96_1526_4ccc_96cb_ca173dec5b0a; in CYTOSOL; initial 0
- GYS: symbol mwf87c54ad_a878_40b4_acca_84fef4351054; in CYTOSOL; initial 520000
- Cell cycle progression: symbol mwcb01b72d_604d_4bf1_b07e_c1e4f45ef536; in CYTOSOL; initial 295000
- IKK-A: symbol mwa1892cbd_f5e2_4d73_b45e_f78fc8dd7c45; in CYTOSOL; initial 5000
- BAD: symbol mw97d82d27_c1a5_4e6c_bc4e_ee2982fb90eb; in CYTOSOL; initial 0
- XIAP: symbol mw08dcf9f9_9688_4046_8179_aa89022f84fa; in CYTOSOL; initial 200000
- Anti apoptosis: symbol mw791c8563_7e32_45a1_ad64_e0c5a09b777c; in CYTOSOL; initial 200000
- IKK-B: symbol mw3c350e75_1255_4c91_9c5b_9ee2526fc61d; in CYTOSOL; initial 5000
- IKK-G: symbol mw3aca266e_c48c_45e5_b98d_e32d8b6bd898; in CYTOSOL; initial 5000
- NEMO Complex: symbol mw58c4b2b8_1b58_4b56_82a0_a0d8b03df6a3; in CYTOSOL; initial 4000
- IKB P50-P65: symbol mwd34c0f9e_9b51_4496_84d2_43e63594ccb2; in CYTOSOL; initial 8000
- P50-RelA: symbol mw9cc0d334_4307_4689_acc5_3bc899d68def; in CYTOSOL; initial 150000
- JNK: symbol mw9026e676_f7b2_4fdf_9590_96721f05fc3c; in CYTOSOL; initial 1800
- Glucose Metabolism: symbol mwcc0d0d1e_f9ca_43ca_a94d_dbf4e0efbc13; in CYTOSOL; initial 518000
- Sphingomyelin [CYTOSOL]: symbol mw2ece14cf_5127_4787_8b73_d943bef03108; initial 10000
- Ceramide [CYTOSOL]: symbol mwc3a9ef91_26f7_41e3_bb05_5730c43fee94; initial 19000
- SMPD: symbol mwbbb22f43_ea43_4f20_89f0_4c0eda911e57; in CYTOSOL; initial 10000
- CDASE: symbol mw0db839a8_1044_4bbb_892b_8069d8b648ec; in CYTOSOL; initial 19000
- Sphingosine: symbol mwb31fd8c1_26e1_4747_a093_45831b923c48; in CYTOSOL; initial 38000
- SPHK 1/2: symbol mw4b0d60a4_daae_4a54_969f_7dd4086d943a; in CYTOSOL; initial 636000
- MDM2-P: symbol mw4ebee6db_71a9_4fbd_829c_4fc9528a412e; in CYTOSOL; initial 46000
- P38: symbol mw3e050d34_e579_4d21_87e7_2353b8bd820c; in CYTOSOL; initial 1800
- S1PC: symbol mw8b9821fc_b0ae_422f_bb0b_7ca31cdd47a7; in CYTOSOL; initial 74000; fixed
- RAF: symbol mwbb9de3c8_b547_4464_9f0d_9ac278c115e8; in CYTOSOL; initial 82000
- MEK1/2: symbol mw14927837_4b08_4db3_a48b_b0b5fea8616a; in CYTOSOL; initial 154000
- ERK1/2: symbol mwdfa17572_9bd9_4e75_a687_f308cdd5c968; in CYTOSOL; initial 306000
- STAT3: symbol mwf33b6d6a_697e_4b62_b418_0b914c72e4b8; in CYTOSOL; initial 52000
- G 12/13: symbol mwaf22f464_45ed_4b15_b772_133cf45a58a1; in CYTOSOL; initial 72000
- P53-P: symbol mw89a0b48f_3b5f_44f7_ae63_09de069048fa; in CYTOSOL; initial 0
- PLD 1/2: symbol mw04d51922_e01d_46b5_9a76_bab7f008c4de; in CYTOSOL; initial 12000
- Rho: symbol mwa43e1c48_1c75_40a4_aa38_0992ce75c570; in CYTOSOL; initial 72000
- ROCK: symbol mwc7c21bc7_558e_479c_ad60_468d1bf4a876; in CYTOSOL; initial 72000
- TNFA: symbol mw5e1e7267_1541_48a3_8015_7e511a79b229; in CYTOSOL; initial 149000
- GTP: symbol mw5c618660_fea8_4d31_9695_b5496f505931; in CYTOSOL; initial 20000
- MAPK 1/2: symbol mw173463f1_a295_4647_aebc_0c2ffe7644ba; in CYTOSOL; initial 20000
- Angiogenesis/Lymphangiogenesis: symbol mw61e19baa_0337_40d9_a447_a3e5453899d7; in CYTOSOL; initial 186000
- STAT3-P [CYTOSOL]: symbol mw4c53ea8a_725c_4358_8a65_f7a9f12f42e7; initial 52000
- HIF1a [CYTOSOL]: symbol mwd923db09_76fb_461e_9b17_6cea54799521; initial 47000
- S1Ps_1: symbol mwc8778a90_4cb5_4b3f_bfb5_76d221a2ff49; in CYTOSOL; initial 76000; fixed
- Stress: symbol mw14596583_915d_40ef_b134_a2c75b12b518; in EXTERNAL Env.; initial 20000
- P53: symbol mw53b1c5c8_d4bf_481f_9845_4fd35bbe98b7; in NUCLEUS; initial 0
- NFKB: symbol mw8a4403af_8228_472b_bbda_f4645a783c0e; in NUCLEUS; initial 149000
- Cell survival gene: symbol mw54fc6f69_054e_4f41_aed7_10b8fc5814d1; in NUCLEUS; initial 200000; fixed
- DNA Damage: symbol mw949a1288_b668_4d19_93a3_2863b0ba5b80; in NUCLEUS; initial 16000
- ATM: symbol mwf1417023_0fcb_4329_81af_f8b960dfbaf8; in NUCLEUS; initial 38000
- ATR: symbol mw78c72422_4a66_4713_a4fe_4f095188b235; in NUCLEUS; initial 38000
- Chk1: symbol mwdccf3644_0652_420e_b56d_eeff8c7ed7e7; in NUCLEUS; initial 38000
- Chk2: symbol mwf07eff2e_979c_4009_871e_70b9fe6c48a4; in NUCLEUS; initial 38000
- MDM2 gene: symbol mwe2740bbe_bf7d_4215_b077_9ba0cba6a323; in NUCLEUS; initial 50000
- STAT3-P [NUCLEUS]: symbol mw701412df_b424_40e3_bd87_5edfd45314dc; initial 51000
- HIF1a [NUCLEUS]: symbol mwf9af67c6_2fcc_481e_9e36_179d03d48edc; initial 47000
- Serine/Palmitoyl: symbol mwea157ea7_a2b1_47f0_8b4a_6b259a86f29b; in ENDOPLASMIC RETICULUM; initial 1000
- 3-ketodihydrosphinganine: symbol mw687af191_2dac_424e_b4ab_6b7c739cebeb; in ENDOPLASMIC RETICULUM; initial 1000
- SPT: symbol mw41c7ddc1_ab64_4795_9bf1_65db0eecf740; in ENDOPLASMIC RETICULUM; initial 1000
- KDSR: symbol mw1d5ec20d_e0d7_4572_9cf6_8bbcbd90d8a7; in ENDOPLASMIC RETICULUM; initial 1000
- Dihydrosphingosine: symbol mwfdce5a1c_6793_4786_aaaf_d8663f39d64d; in ENDOPLASMIC RETICULUM; initial 2000
- CERS1-6: symbol mw0e6440a2_ad05_40dc_9424_d6902d9ebec3; in ENDOPLASMIC RETICULUM; initial 2000
- Dihydroceramide: symbol mw20e7d383_3e3a_4f41_b6e1_7061456d22ac; in ENDOPLASMIC RETICULUM; initial 4000
- Ceramide [ENDOPLASMIC RETICULUM]: symbol mw796e5664_0f3f_4e56_b67c_887db75f4e47; initial 8000
- DEGS1-2: symbol mw8b854218_b9ca_46ed_9e12_0d083cce712e; in ENDOPLASMIC RETICULUM; initial 4000
- Ceramide G: symbol mw16e4d4fa_5673_4d55_b57a_4483b815df0b; in GOLGI COMPLEX; initial 8000
- Glucosyl Ceramide: symbol mw24863b06_4837_42e4_8f08_cdf212863ea0; in GOLGI COMPLEX; initial 5700
- Complex glycosphingolipid: symbol mwaaf66359_8d7a_4588_9223_cd6826484fa5; in GOLGI COMPLEX; initial 11300
- UGCG: symbol mwbd0c3d8c_7755_467a_9c63_694f795c448b; in GOLGI COMPLEX; initial 8000
- Sphingomyelin [GOLGI COMPLEX]: symbol mwfdf7e67b_a2c6_4ad0_b5e4_531b7bb5cfe8; initial 10000
- SGMS: symbol mwe62b8e44_4866_4682_96d4_f428fd3af9ec; in GOLGI COMPLEX; initial 8000

Reactions
1. 1: EGF + EGFR => EGFRC
   rate = mw65602f0b_db68_4d4b_a9de_fcb0c53f0a44 * mwf1495f24_0e21_4cbe_8848_7d8ee4901193 * mwb674d6a7_2dc4_4ddd_b835_71789f917c03
   with mw65602f0b_db68_4d4b_a9de_fcb0c53f0a44 (kForward1) = 8.76e-05 1/(molecule*second)
2. 2: PI3K => PIP2
   rate = mwa46c7860_04d8_43d3_8317_77743d444eac * mw1906ffc7_edd7_4567_8b41_84201e788393 / (mw86f89cbc_65f9_4657_92e7_110193a900ad + mw1906ffc7_edd7_4567_8b41_84201e788393)
   with mwa46c7860_04d8_43d3_8317_77743d444eac (Vm1) = 5000 molecule/second, mw86f89cbc_65f9_4657_92e7_110193a900ad (Km1) = 2500 molecule
3. 3: EGFRC => GRB2
   rate = mwee4a2095_3fd7_4eaf_9370_5d3fda574bff * mw06e9ca38_b53b_4063_9611_a6b0a42f4925 / (mw595f8607_6b92_47af_ade1_e5cf4279c891 + mw06e9ca38_b53b_4063_9611_a6b0a42f4925)
   with mwee4a2095_3fd7_4eaf_9370_5d3fda574bff (Vm1) = 9.91 molecule/second, mw595f8607_6b92_47af_ade1_e5cf4279c891 (Km1) = 4.95 molecule
4. 4: GRB2 => SOS
   rate = mwd9889ede_cd97_4407_8079_bc0b3d150745 * mwe5fc6bf1_e5b9_4f84_b107_5828de7af61b / (mw32b38a61_fbd5_49c3_8923_79b7017b3f25 + mwe5fc6bf1_e5b9_4f84_b107_5828de7af61b)
   with mwd9889ede_cd97_4407_8079_bc0b3d150745 (Vm1) = 9.91 molecule/second, mw32b38a61_fbd5_49c3_8923_79b7017b3f25 (Km1) = 4.95 molecule
5. 5: SOS => Ras
   rate = mw19a507e2_1229_4626_bb53_729e5eaee0ed * mw25445311_570d_491b_835f_c395e5a4003a / (mwb68a3789_b1ea_4536_96d2_b8c9955c2a0c + mw25445311_570d_491b_835f_c395e5a4003a)
   with mw19a507e2_1229_4626_bb53_729e5eaee0ed (Vm1) = 9.91 molecule/second, mwb68a3789_b1ea_4536_96d2_b8c9955c2a0c (Km1) = 4.95 molecule
6. 6: Ras => PI3K
   rate = mw5db9beee_b0d3_4361_891c_c0b98abe6bda * mw338974cb_3199_4092_a3fe_e32b9b3fc4d6 / (mwea236f95_9548_4d38_a0e7_d43e4a2b987c + mw338974cb_3199_4092_a3fe_e32b9b3fc4d6)
   with mw5db9beee_b0d3_4361_891c_c0b98abe6bda (Vm1) = 1200 molecule/second, mwea236f95_9548_4d38_a0e7_d43e4a2b987c (Km1) = 600 molecule
7. 7: EGFRC => IRS
   rate = mw2e0170df_67cb_4734_abad_0176836fa425 * mw06e9ca38_b53b_4063_9611_a6b0a42f4925 / (mwb2ae713c_2bcc_412b_bdb2_983886f591cd + mw06e9ca38_b53b_4063_9611_a6b0a42f4925)
   with mw2e0170df_67cb_4734_abad_0176836fa425 (Vm1) = 9.91 molecule/second, mwb2ae713c_2bcc_412b_bdb2_983886f591cd (Km1) = 4.95 molecule
8. 8: IRS => PI3K
   rate = mw76ebf064_5315_410a_b1f2_0f0d396b967a * mw36987a2d_4042_4802_add1_f8d289da6b4a / (mw5bc991d1_84dd_4f51_8dde_77f6f19fee6e + mw36987a2d_4042_4802_add1_f8d289da6b4a)
   with mw76ebf064_5315_410a_b1f2_0f0d396b967a (Vm1) = 25 molecule/second, mw5bc991d1_84dd_4f51_8dde_77f6f19fee6e (Km1) = 12.5 molecule
9. 9: PIP2 => PIP3
   rate = mw016714b6_df65_4f60_a1f0_91a4ad3a19d8 * mw5d642319_267a_460c_b778_adafe9fe1777 / (mw17a4e4c4_3309_4335_a00d_a5e7405adcc8 + mw5d642319_267a_460c_b778_adafe9fe1777)
   with mw016714b6_df65_4f60_a1f0_91a4ad3a19d8 (Vm1) = 7000 molecule/second, mw17a4e4c4_3309_4335_a00d_a5e7405adcc8 (Km1) = 3500 molecule
10. 10: PIP3 => PDK1
   rate = mwb12f7943_0cc6_4db3_9b65_8213f445014d * mw0fe75bdd_2519_4f40_8dcc_953431bec0cb / (mwb7fe4ef1_3296_4750_9edc_ee94e0825ba1 + mw0fe75bdd_2519_4f40_8dcc_953431bec0cb)
   with mwb12f7943_0cc6_4db3_9b65_8213f445014d (Vm1) = 8000 molecule/second, mwb7fe4ef1_3296_4750_9edc_ee94e0825ba1 (Km1) = 4000 molecule
11. 11: PDK1 => AKT
   rate = mw2b8a7bc7_d733_4440_92bd_9ca080ef2ec1 * mw96b0d8fb_1dc2_4c66_a6fd_468229bb9e39 / (mw92c877f4_357f_4b7e_8e39_d67b2b82a49b + mw96b0d8fb_1dc2_4c66_a6fd_468229bb9e39)
   with mw2b8a7bc7_d733_4440_92bd_9ca080ef2ec1 (Vm1) = 10000 molecule/second, mw92c877f4_357f_4b7e_8e39_d67b2b82a49b (Km1) = 5000 molecule
12. 12: mTORC2 => AKT
   rate = mwd338e697_6f72_4b4f_a245_15c5afeba1eb * mwaa8f8f88_de65_4633_b36f_f5c520062be7 / (mwcd006f37_b8e1_4217_aaa0_a63e255cb813 + mwaa8f8f88_de65_4633_b36f_f5c520062be7)
   with mwd338e697_6f72_4b4f_a245_15c5afeba1eb (Vm1) = 50 molecule/second, mwcd006f37_b8e1_4217_aaa0_a63e255cb813 (Km1) = 25 molecule
13. 13: PIP3 => AKT
   rate = mwba8488fa_09ba_401d_a625_0c49f4471221 * mw0fe75bdd_2519_4f40_8dcc_953431bec0cb / (mw7f9049f4_86c7_4575_9a95_446af74afa4f + mw0fe75bdd_2519_4f40_8dcc_953431bec0cb)
   with mwba8488fa_09ba_401d_a625_0c49f4471221 (Vm1) = 3500 molecule/second, mw7f9049f4_86c7_4575_9a95_446af74afa4f (Km1) = 1750 molecule
14. 14: AKT + TSC Complex => Rheb + AKT
   rate = mw7c5bd56a_fc62_492b_a9aa_9ba76621436e * mw45e9de48_ec15_45af_b7bf_2df71be25696 / ((mwf8688d09_930a_4014_8752_7ba918b7adde + mw45e9de48_ec15_45af_b7bf_2df71be25696) * (1 + mw4620e98d_462f_4431_8463_d0cb6947c3dc / mwffd7a511_c06a_4a52_a4b4_aefdbfbc84e4))
   with mw7c5bd56a_fc62_492b_a9aa_9ba76621436e (Vm1) = 100 molecule/second, mwf8688d09_930a_4014_8752_7ba918b7adde (Ks1) = 50 molecule, mwffd7a511_c06a_4a52_a4b4_aefdbfbc84e4 (Ki1) = 50 molecule
15. 15: Rheb => mTOR
   rate = mwbdc9eae3_338d_4fb3_b8b8_586f929e0a34 * mwda380004_ea66_4b71_9e70_4981357b5e59 / (mw8e34069f_eafc_4b23_9833_233068bc2e61 + mwda380004_ea66_4b71_9e70_4981357b5e59)
   with mwbdc9eae3_338d_4fb3_b8b8_586f929e0a34 (Vm1) = 500 molecule/second, mw8e34069f_eafc_4b23_9833_233068bc2e61 (Km1) = 250 molecule
16. 16: mTOR + 4EBPs => eIF4E + mTOR
   rate = mwb1ac0c3a_3da4_4811_b8e3_2c935bd07006 * mw30b8f860_a050_44d1_9bdb_a10583cfc4b1 / ((mw6ad42d71_a447_4567_8b59_2f3fb57bebc0 + mw30b8f860_a050_44d1_9bdb_a10583cfc4b1) * (1 + mw99b8ac88_cea6_4e4f_bbf1_e450e9f5e912 / mw225d02b1_7912_483c_8366_48f521461096))
   with mwb1ac0c3a_3da4_4811_b8e3_2c935bd07006 (Vm1) = 100 molecule/second, mw6ad42d71_a447_4567_8b59_2f3fb57bebc0 (Ks1) = 50 molecule, mw225d02b1_7912_483c_8366_48f521461096 (Ki) = 50 molecule
17. 17: mTOR => S6K1/2
   rate = mw4e88169f_1e04_4f58_b64a_8f124584d05e * mw99b8ac88_cea6_4e4f_bbf1_e450e9f5e912 / (mw9177a828_f63d_4247_8d6e_0b0bfed9bd71 + mw99b8ac88_cea6_4e4f_bbf1_e450e9f5e912)
   with mw4e88169f_1e04_4f58_b64a_8f124584d05e (Vm1) = 1000 molecule/second, mw9177a828_f63d_4247_8d6e_0b0bfed9bd71 (Km1) = 500 molecule
18. 18: EGFRC => JAK
   rate = mw72c0e9f0_03eb_425c_9bac_3c764d7d9ee2 * mw06e9ca38_b53b_4063_9611_a6b0a42f4925 / (mwd018f55f_0450_4f09_b2b6_0990d013fa75 + mw06e9ca38_b53b_4063_9611_a6b0a42f4925)
   with mw72c0e9f0_03eb_425c_9bac_3c764d7d9ee2 (Vm1) = 9.91 molecule/second, mwd018f55f_0450_4f09_b2b6_0990d013fa75 (Km1) = 4.95 molecule
19. 19: JAK => PI3K
   rate = mw87deac63_9ba5_4a77_b315_d69990f93044 * mwd310b061_647a_4f35_b08a_7f9ba9617e8b / (mwcbafdd08_8460_4fe5_be44_177256f77691 + mwd310b061_647a_4f35_b08a_7f9ba9617e8b)
   with mw87deac63_9ba5_4a77_b315_d69990f93044 (Vm1) = 25 molecule/second, mwcbafdd08_8460_4fe5_be44_177256f77691 (Km1) = 12.5 molecule
20. 20: VEGF + VEGFR => VEGFRC
   rate = mweee24432_7ccb_4b77_9c74_34ea03f28010 * mwc5cfdcab_9a61_4241_92ce_9ee0be978729 * mwf70e47d9_f3fe_4c0b_9a28_b02c6e86b794
   with mweee24432_7ccb_4b77_9c74_34ea03f28010 (kForward1) = 1e-05 1/(molecule*second)
21. 21: VEGFRC => PI3K
   rate = mw110fe373_9cb8_472a_a314_61b47bfa3d79 * mw77c60211_838e_4047_ae05_88a9d59f9dd4 / (mw09305a5e_b265_4e92_b544_ccd276c19b5d + mw77c60211_838e_4047_ae05_88a9d59f9dd4)
   with mw110fe373_9cb8_472a_a314_61b47bfa3d79 (Vm1) = 50 molecule/second, mw09305a5e_b265_4e92_b544_ccd276c19b5d (Km1) = 25 molecule
22. 22: AKT + P21 => CDK-Cyclin + AKT
   rate = mwe4f08528_2e53_47db_ad68_a7bc8f85fda2 * mwbecbfdf7_149a_4665_a09e_8c9297e5f3cf / ((mwc8a7a8f2_54de_4c17_ac98_39a96e4916e3 + mwbecbfdf7_149a_4665_a09e_8c9297e5f3cf) * (1 + mw4620e98d_462f_4431_8463_d0cb6947c3dc / mwa21e56f1_ae97_4a96_8d9d_3ae071a6cbc8))
   with mwc8a7a8f2_54de_4c17_ac98_39a96e4916e3 (Ks1) = 50 molecule, mwa21e56f1_ae97_4a96_8d9d_3ae071a6cbc8 (Ki1) = 50 molecule, mwe4f08528_2e53_47db_ad68_a7bc8f85fda2 (Vm1) = 100 molecule/second
23. 23: AKT + P27 => CDK-Cyclin + AKT
   rate = mw8b796353_866a_4d85_90fe_f1d5b4040beb * mwca183eb2_e3df_4e61_a700_9b38a35cc9ee / ((mwe93bc0f8_8f2a_4527_9e8d_4b06d331ee42 + mwca183eb2_e3df_4e61_a700_9b38a35cc9ee) * (1 + mw4620e98d_462f_4431_8463_d0cb6947c3dc / mwf3681f32_a39b_42f2_86d4_4904ba2e2c38))
   with mw8b796353_866a_4d85_90fe_f1d5b4040beb (Vm1) = 100 molecule/second, mwe93bc0f8_8f2a_4527_9e8d_4b06d331ee42 (Ks1) = 50 molecule, mwf3681f32_a39b_42f2_86d4_4904ba2e2c38 (Ki1) = 50 molecule
24. 24: CDK 4/6 + Cyclin D1 => CDK-Cyclin
   rate = mw527ced82_4547_4bbe_8392_abf50dd7a807 * mwfa93fc65_72a3_40bb_ba0d_dd7e91af32a2 * mwdfcd9528_33bd_4829_a1ab_fa5c58b49a50
   with mw527ced82_4547_4bbe_8392_abf50dd7a807 (kForward1) = 6.7e-08 1/(molecule*second)
25. 25: AKT + GSK 3 => GYS + AKT
   rate = mw73aa59d1_61bf_4ffd_8195_35ff63d52c2e * mwc4657a96_1526_4ccc_96cb_ca173dec5b0a / ((mwe31fe8ed_0d10_495d_9aab_14fdae194b2c + mwc4657a96_1526_4ccc_96cb_ca173dec5b0a) * (1 + mw4620e98d_462f_4431_8463_d0cb6947c3dc / mw5e939a2d_faf1_4bb3_be9e_80bd9d2d7512))
   with mw73aa59d1_61bf_4ffd_8195_35ff63d52c2e (Vm1) = 100 molecule/second, mwe31fe8ed_0d10_495d_9aab_14fdae194b2c (Ks1) = 50 molecule, mw5e939a2d_faf1_4bb3_be9e_80bd9d2d7512 (Ki1) = 50 molecule
26. 26: BAD + AKT => Anti apoptosis + AKT
   rate = mw3e1de03e_f8f4_4acd_94af_931170acf137 * mw97d82d27_c1a5_4e6c_bc4e_ee2982fb90eb / ((mw3bc7c097_7293_45b0_b4ad_efa1e5b81d47 + mw97d82d27_c1a5_4e6c_bc4e_ee2982fb90eb) * (1 + mw4620e98d_462f_4431_8463_d0cb6947c3dc / mw64e7dc53_7e1f_412f_b528_9cab08a7a6fc))
   with mw3e1de03e_f8f4_4acd_94af_931170acf137 (Vm1) = 100 molecule/second, mw3bc7c097_7293_45b0_b4ad_efa1e5b81d47 (Km1) = 50 molecule, mw64e7dc53_7e1f_412f_b528_9cab08a7a6fc (Ki1) = 50 molecule
27. 27: IKK-G + IKK-A + IKK-B => NEMO Complex + IKK-A + IKK-G + IKK-B
   rate = mw1debeb2a_419f_49e7_b534_ade87fa3bc2c * mw3aca266e_c48c_45e5_b98d_e32d8b6bd898 * mwa1892cbd_f5e2_4d73_b45e_f78fc8dd7c45 * mw3c350e75_1255_4c91_9c5b_9ee2526fc61d
   with mw1debeb2a_419f_49e7_b534_ade87fa3bc2c (kForward1) = 1e-10 1/(molecule*molecule*second)
28. 28: IKB P50-P65 => P50-RelA
   rate = mw8c99bc33_5410_4fcd_8375_b43bb84090d5 * mwd34c0f9e_9b51_4496_84d2_43e63594ccb2
   with mw8c99bc33_5410_4fcd_8375_b43bb84090d5 (kForward) = 0.006 1/second
29. 29: P50-RelA => NFKB
   rate = mw43114424_73f5_444a_9eab_d2ac0503c31f * mw9cc0d334_4307_4689_acc5_3bc899d68def
   with mw43114424_73f5_444a_9eab_d2ac0503c31f (kForward) = 0.00982 1/second
30. 30: Stress => JNK
   rate = mwd26c55db_ba81_4ee0_9799_48b8f9270ddc * mw14596583_915d_40ef_b134_a2c75b12b518 / (mwba60e57c_72d7_4e76_8edb_6eae744c58b2 + mw14596583_915d_40ef_b134_a2c75b12b518)
   with mwd26c55db_ba81_4ee0_9799_48b8f9270ddc (Vm1) = 20 molecule/second, mwba60e57c_72d7_4e76_8edb_6eae744c58b2 (Km1) = 10 molecule